An enzyme

[Reaction]
(-)-menthol + NADP+ = (-)-menthone + NADPH + H+

[Reactions in KEGG]
(-)-Menthol + NADP+ <=> (-)-Menthone + NADPH + H+ (R02177)

[Substrates]
(-)-menthol; NADP+

[Products]
(-)-menthone; NADPH; H+

[Pathways]
Monoterpenoid biosynthesis (map00902)
Biosynthesis of secondary metabolites (map01110)

Name of this enzyme: (-)-menthol dehydrogenase
EC 1.1.1.207
Class: Oxidoreductases > Acting on the CH-OH group of donors > With NAD+ or NADP+ as acceptor
Systematic name: (-)-menthol:NADP+ oxidoreductase
Also called: monoterpenoid dehydrogenase

[Comment]
Not identical with EC 1.1.1.208 (+)-neomenthol dehydrogenase. Acts also on a number of other cyclohexanols and cyclohexenols.

[Orthologs]
(-)-menthol dehydrogenase (K15094)

[History]
EC 1.1.1.207 created 1984

[References]
Kjonaas R et al. Metabolism of Monoterpenes: Conversion of l-Menthone to l-Menthol and d-Neomenthol by Stereospecific Dehydrogenases from Peppermint (Mentha piperita) Leaves. Plant Physiol 69:1013-1017 (1982) PMID:16662335
